Events in order:
1. Molecular initiating event: Inhibition, cytochrome oxidase [molecular level]
2. Key event: Increase, Cell death [cellular level]
3. Adverse outcome: Increased, pulmonary edema [organ level]

Causal links:
- Inhibition, cytochrome oxidase leads to Increase, Cell death (adjacent, evidence high)
- Increase, Cell death leads to Increased, pulmonary edema (adjacent, evidence high)

Taxa (evidence): rodents (high), humans (high)
Life stages: All life stages (high)
Sex: Unspecific (high)

Name: Inhibition, cytochrome oxidase leads to Increased, pulmonary edema
Adverse outcome pathway 573, AOP-Wiki

Abstract:
The AOP is initiated by inhibition of cytochrome oxidase, one of the complexes that carry out oxidative phosphorylation, the main process through which cellular energy is created in the form of ATP (Kühlbrandt 2015; Cogliati et al. 2018). With sufficient inhibition, cell death can occur, particularly for cells with high energy demand like neurons (Kann and Kovács 2007; Rugarli and Langer 2012). In the lungs, increases in cell death lead to damage to the alveolar epithelium layer in the lungs, leading to increased pulmonary edema, or buildup of fluid in lungs (Herrero et al. 2018).

Background:
This AOP was developed for the purpose of bringing mechanistic information as one input into the selection of a point of departure in chemical-specific exposure limit. Based on that purpose, key events were defined and organized into hypothesized AOPs based on previously published systematic reviews on a single chemical (hydrogen sulfide); follow-up literature searches were conducted to inform the WOE assessment to include additional chemical stressors that activate the MIE (potassium cyanide, sodium azide, beta amyloid peptides).
This Adverse Outcome Pathway (AOP) was developed as part of an Environmental Protection Agency effort to represent putative AOPs from peer-reviewed literature which were heretofore unrepresented in the AOP-Wiki. The originating work for this AOP was Goyak, K.O. and Lewis, R.J. 2021. Application of adverse outcome pathway networks to integrate mechanistic data informing the choice of a point of departure for hydrogen sulfide exposure limits. Critical Reviews in Toxicology 51(3): 193-208. This publication, and the work cited within, were used create and support this AOP and its respective KE and KER pages. Empirical studies were primarily from laboratory rodents and humans.

Development strategy:
The scope of the aforementioned EPA project was limited to re-representing the AOP(s) as presented in the originating publication. The literature used to support this AOP and its constituent pages began with the originating publication and followed to the primary, secondary, and tertiary works cited therein. KE and KER page creation and re-use was determined using Handbook principles where page re-use was preferred.

Regulatory relevance (Increased, pulmonary edema):
Pulmonary edema is an endpoint in OECD test guidelines (OECD 2018a, OECD 2018b, OECD 2024).

Overall assessment:
1. Support for Biological Plausibility of Key Event Relationships: Is there a mechanistic relationship between KEup and KEdown consistent with established biological knowledge?
Key Event Relationship (KER) | Level of Support Strong = Extensive understanding of the KER based on extensive previous documentation and broad acceptance.
Relationship 3503: Inhibition, cytochrome oxidase leads to Increase, cell death | Strong support. The relationship between inhibition of cytochrome oxidase and increased lung cell death is broadly accepted and supported among humans and laboratory mammal data.
Relationship 3507: Increase, cell death leads to Increased, pulmonary edema. | Strong support. The relationship between increased lung cell death and increased pulmonary edema is broadly accepted and supported among humans and laboratory mammal data.
Overall | Strong support. Extensive understanding of the relationships between events from empirical studies from humans and laboratory mammals.

Domain of applicability:
Life Stage: Applies to all life stages.
Sex: Applies to both males and females; not sex-specific.
Taxonomic: Primarily studied in humans and laboratory rodents. Plausible for most mammals due to similar lung architecture.

Essentiality of the key events:
2. Essentiality of Key Events: Are downstream KEs and/or the AO prevented if an upstream KE is blocked?
Key Event (KE) | Level of Support Strong = Direct evidence from specifically designed experimental studies illustrating essentiality and direct relationship between key events.
KE 1840 Inhibition, cytochrome oxidase | Strong support. Inhibition of cytochrome oxidase leads to increased lung cell death. Evidence is available from toxicant and histology studies measuring enzyme activity and lung cell death levels. Best evidence for essentiality of inhibition of cytochrome oxidase is in toxicant and histology studies in which inhibition of cytochrome oxidase leads to increased lung cell death, with baseline levels of lung cell death in the absence of stressor. Cell death can be caused by many factors in biological systems.
KE 1825 Increase, cell death | Strong support. Increased lung cell death leads to increased pulmonary edema. Evidence is available from toxicant and histology studies measuring lung cell death and resulting pulmonary edema. Best evidence for essentiality of increased lung cell death is in toxicant and histology studies in which increased lung cell death leads to increased pulmonary edema, with absence of pulmonary edema in the absence of stressors. Pulmonary edema can also be caused by damaged cells.
KE 2316 Increased, pulmonary edema | This is the final event of the AOP.
Overall | Strong support. Direct evidence from empirical studies from laboratory mammals and human cell lines for all key events.

Weight of evidence:
3. Empirical Support for Key Event Relationship: Does empirical evidence support that a change in KEup leads to an appropriate change in KEdown?
Key Event Relationship (KER) | Level of Support Strong = Experimental evidence from exposure to toxicant shows consistent change in both events across taxa and study conditions.
Relationship 3503: Inhibition, cytochrome oxidase leads to Increase, cell death | Strong support. Inhibition of cytochrome oxidase leads to increased lung cell death. Evidence is available from toxicant and histology studies. Inhibition of cytochrome oxidase occurred earlier in the time-course of exposure than increased lung cell death, and the concentrations that inhibited cytochrome oxidase were equal to or lower than the concentrations that increased lung cell death. Therefore, the data support a causal relationship.
Relationship 3507: Increase, cell death leads to Increased, pulmonary edema | Strong support. Increased lung cell death leads to increased pulmonary edema. Evidence is available from toxicant and histology studies. Increased lung cell death occurred earlier in the time-course of exposure than increased pulmonary edema, and the concentrations that increased lung cell death were equal to or lower than the concentrations that increased pulmonary edema. Therefore, the data support a causal relationship.
Overall | Strong support. Evidence from empirical studies shows consistent change in both events including frequent testing in laboratory mammals, with upstream events occurring earlier in the time-course of exposure and at equal or lower concentrations than downstream events, supporting causal relationships.

Known modulating factors:
Modulating Factor (MF) | Influence or Outcome | KER(s) involved
| |

Quantitative considerations:
Current body of evidence does not support a precise understanding of how much change nor how long change in cytochrome oxidase inhibition is needed to cause an increase in pulmonary edema.

Potential applications:
This AOP could help support the use of an in vitro cytochrome oxidase assay to screen chemicals for potential to cause pulmonary edemas. This assay could be incorporated into tiered testing strategies, and be applied to chemicals where occupational or environmental inhalation exposures might be expected.

References:
Cogliati, S., Lorenzi, I., Rigoni, G., Caicci, F., and Soriano, M.E. 2018. Regulation of Mitochondrial Electron Transport Chain Assembly. Journal of Molecular Biology. 430(24):4849-4873.
Goyak, K.O. and Lewis, R.J. 2021. Application of adverse outcome pathway networks to integrate mechanistic data informing the choice of a point of departure for hydrogen sulfide exposure limits. Critical Reviews in Toxicology 51(3): 193-208.
Herrero, R., Sanchez, G., and Lorente, J.A. 2018. New insights into the mechanisms of pulmonary edema in acute lung injury. Annals of Translational Medicine 6(2):32.
Kann, O. and Kovács, R. 2007. Mitochondria and neuronal activity. American Journal of Physiology-Cell Physiology. 292(2):C641-C657.
Kühlbrandt, W. 2015. Structure and function of mitochondrial membrane protein complexes. BMC Biology. 13(1):89.
Rugarli, E.I. and Langer, T. 2012. Mitochondrial quality control: a matter of life and death for neurons. The EMBO Journal. 31(6):1336-1349.